Pathway: glycerophospholipid metabolism
Organism: Leptospira borgpetersenii serovar Hardjo-bovis (strain L550)

Class: Membrane lipid metabolism

Member: Glycerol-3-phosphate dehydrogenase [NAD(P)+], gene gpsA (LBL_2682), UniProt Q04Y15, EC 1.1.1.94
  dihydroxyacetone phosphate + NADH + H(+) => sn-glycerol 3-phosphate + NAD(+) [RHEA:11092]
  dihydroxyacetone phosphate + NADPH + H(+) => sn-glycerol 3-phosphate + NADP(+) [RHEA:11096]
  Location: Cytoplasm
  Evidence for the pathway: by sequence model
